Ortholog: anti-adapter protein IraD
KEGG ortholog K21637
Symbol: iraD

## Genes in model organisms
- Escherichia coli K-12 MG1655: iraD
